Reactions of EC class 7.1.1 outside named pathways (BKMS-react)

- NADH:ubiquinone reductase (H+-translocating) (EC 7.1.1.2): NADH + H+ + a quinone = NAD+ + a hydroquinone
   note: natural substrates
   ids: KEGG R07358; MetaCyc RXN0-6722,RXN0-7386_WOP; SABIO-RK 8635; BRENDA BR36985_WOP,BS259446
- ubiquinol oxidase (H+-transporting) (EC 7.1.1.3); menaquinol oxidase (H+-transporting) (EC 7.1.1.5); quinol oxidase (electrogenic, proton-motive force generating) (EC 7.1.1.7): 2 menaquinol + O2 + n H+[side 1] = 2 menaquinone + 2 H2O + n H+[side 2]
   note: natural substrates
   ids: MetaCyc RXN-12164,RXN-20993; BRENDA BR49583,BS445705
- NADH:ubiquinone reductase (H+-translocating) (EC 7.1.1.2): FADH2 + NAD+ = FAD + NADH + H+
   note: natural substrates
   ids: MetaCyc RXN-13750_WOP,RXN-8506; SABIO-RK 7290; BRENDA BR49750
- caldariellaquinol oxidase (H+-transporting) (EC 7.1.1.4): 2 caldariellaquinol + O2 + n H+[side 1] = 2 caldariellaquinone + 2 H2O + n H+[side 2]
   note: natural substrates
   ids: MetaCyc TRANS-RXN-240; BRENDA BR50483
- NADH:ubiquinone reductase (H+-translocating) (EC 7.1.1.2): NADH + ubiquinone-6 = NAD+ + ubiquinol-6
   note: natural substrates
   ids: MetaCyc RXN0-5330-YEAST; BRENDA BS259442
- menaquinol oxidase (H+-transporting) (EC 7.1.1.5); quinol oxidase (electrogenic, proton-motive force generating) (EC 7.1.1.7): menadiol + dioxygen = menadione + H2O
   note: natural substrates
   ids: MetaCyc RXN0-3441; BRENDA BS417252
- menaquinol oxidase (H+-transporting) (EC 7.1.1.5); cytochrome-c oxidase (EC 7.1.1.9): 4 ferrocytochrome c + O2 + 4 H+ = 4 ferricytochrome c + 2 H2O
   note: natural substrates
   ids: KEGG R00081; SABIO-RK 563; BRENDA BR37111
- cytochrome-c oxidase (EC 7.1.1.9): Oxygen + 4 Ferrocytochrome c2 <=> 4 Ferricytochrome c2 + 2 H2O
   note: natural substrates, protein
   ids: KEGG R00082
- quinol oxidase (electrogenic, proton-motive force generating) (EC 7.1.1.7): 2 Ubiquinol <=> 2 Ubiquinone + 4 H+ + 4 e-
   note: natural substrates
   ids: 
- quinol oxidase (electrogenic, proton-motive force generating) (EC 7.1.1.7): Oxygen + 4 H+ + 4 e- <=> 2 H2O
   note: natural substrates
   ids: 
- quinol-cytochrome-c reductase (EC 7.1.1.8): menaquinol + oxidized c-type cytochrome = menaquinone + H+ + reduced c-type cytochrome
   note: natural substrates, generic, protein
   ids: MetaCyc RXN-14107
- quinol-cytochrome-c reductase (EC 7.1.1.8): electron-transfer quinol + oxidized c-type cytochrome = electron-transfer quinone + H+ + reduced c-type cytochrome
   note: natural substrates, generic, protein
   ids: MetaCyc RXN-15816
- ubiquinol oxidase (H+-transporting) (EC 7.1.1.3): electron-transfer quinol + dioxygen + H+ = electron-transfer quinone + H+ + H2O
   note: natural substrates
   ids: MetaCyc RXN-17801
- quinol oxidase (electrogenic, proton-motive force generating) (EC 7.1.1.7): electron-transfer quinol + H+ + dioxygen = electron-transfer quinone + H+ + H2O
   note: natural substrates
   ids: MetaCyc RXN-20992
- quinol oxidase (electrogenic, proton-motive force generating) (EC 7.1.1.7); menaquinol oxidase (H+-transporting) (EC 7.1.1.5): menaquinol-9 + H+ + dioxygen = menaquinone-9 + H+ + H2O
   note: natural substrates
   ids: MetaCyc RXN-21392,RXN185E-8
- succinate dehydrogenase (electrogenic, proton-motive force generating) (EC 7.1.1.12): menaquinol-9 + fumarate + H+ = menaquinone-9 + H+ + succinate
   note: natural substrates
   ids: MetaCyc RXN-21414
- NADH:ubiquinone reductase (H+-translocating) (EC 7.1.1.2): menaquinone-9 + H+ + NADH = H+ + menaquinol-9 + NAD+
   note: natural substrates
   ids: MetaCyc RXN-21415
- quinol oxidase (electrogenic, proton-motive force generating) (EC 7.1.1.7): O2[side 2] + 4 H+[side 2] + 4 e- = 2 H2O[side 2]
   note: natural substrates, generic
   ids: BRENDA BR52133
- menaquinol oxidase (H+-transporting) (EC 7.1.1.5): thermoplasmaquinol + O2 + H+[side 1] = thermoplasmaquinone + H2O + H+[side 2]
   note: natural substrates
   ids: BRENDA BS444412
- plastoquinol-plastocyanin reductase (EC 7.1.1.6): plastoquinol + plastocyanin = plastoquinone + reduced plastocyanin
   note: natural substrates
   ids: BRENDA BS260692
- plastoquinol-plastocyanin reductase (EC 7.1.1.6): plastoquinol + cytochrome c6 = plastoquinone + reduced cytochrome c6
   note: natural substrates, generic, protein
   ids: BRENDA BS413535
- quinol-cytochrome-c reductase (EC 7.1.1.8): quinol + 2 ferricytochrome c = quinone + 2 ferrocytochrome c + 2 H+[side 2]
   note: natural substrates, protein
   ids: BRENDA BR40501
- quinol-cytochrome-c reductase (EC 7.1.1.8): ubiquinone-10 + ferricytochrome c = ubiquinol-10 + ferrocytochrome c + 2 H+
   note: natural substrates, protein
   ids: BRENDA BS370274
- quinol-cytochrome-c reductase (EC 7.1.1.8): naphthoquinol + 2 ferricytochrome c = naphthoquinone + 2 ferrocytochrome c + 2 H+
   note: natural substrates, protein
   ids: BRENDA BS375196
- quinol oxidase (electrogenic, proton-motive force generating) (EC 7.1.1.7): 2 quinol = 2 quinone + 4 H+[side 1] + 4 e-
   note: natural substrates, generic
   ids: BRENDA BR52132
- menaquinol oxidase (H+-transporting) (EC 7.1.1.5): 2 ubiquinol-10 + O2 = 2 ubiquinone-10 + 2 H2O
   note: natural substrates
   ids: BRENDA BS424472
- NADH:ubiquinone reductase (H+-translocating) (EC 7.1.1.2): NADH + ubiquinone-9 = NAD+ + ubiquinol-9
   note: natural substrates
   ids: BRENDA BS259444
- NADH:ubiquinone reductase (H+-translocating) (EC 7.1.1.2): NADH + ubiquinone-10 = NAD+ + ubiquinol-10
   note: natural substrates
   ids: BRENDA BS259445
- succinate dehydrogenase (electrogenic, proton-motive force generating) (EC 7.1.1.12): fumarate + 2,3-dimethyl-1,4-naphthohydroquinone = succinate + 2,3-dimethyl-1,4-naphthoquinone
   note: natural substrates
   ids: BRENDA BS258752
- quinol-cytochrome-c reductase (EC 7.1.1.8): ubiquinol + 2 ferricytochrome c552 = ubiquinone + 2 ferrocytochrome c552 + 2 H+
   note: natural substrates
   ids: BRENDA BS425066
- cytochrome-c oxidase (EC 7.1.1.9): ferrocytochrome c(H) + O2 = ferricytochrome c(H) + H2O
   note: natural substrates
   ids: BRENDA BS375128